Pathway figure: Schematic view of part of the IGF-1 and integrin signaling pathway genes transcribed by hNCC
Paper: Human neural crest cells display molecular and phenotypic hallmarks of stem cells. Sophie Thomas, et al. Hum Mol Genet. 2008 Nov 1;17(21):3411-3425. PMC2566525, F8
Text mining of the figure suggests these Homo sapiens genes: POTEH, AR, BAD
Text mining of the figure suggests these Mus musculus genes: Ack, act, Arp, Ar, Bad

Caption: Schematic view of part of the IGF-1 and integrin signaling pathway genes transcribed by hNCC. Pink-tinted symbols are genes expressed by hNCC, and documented physical interactions exist for each edge depicted.
